Organism: Escherichia coli K-12 MG1655
EC: 2.7.1.60
General function: Involved in ATP binding
Specific function: Catalyzes the phosphorylation of N-acetylmannosamine (ManNAc) to ManNAc-6-P. Has also low level glucokinase activity in vitro

## Reactions
Adenosine triphosphate + N-Acyl-D-mannosamine <=> ADP + N-Acyl-D-mannosamine 6-phosphate

## Pathways
N-acetylneuraminate and N-acetylmannosamine and N-acetylglucosamine degradation (PW002030); Amino sugar and nucleotide sugar metabolism (ec00520); Metabolic pathways (eco01100)

## Metabolites
Adenosine triphosphate; ADP; Hydrogen ion; N-Acetyl-D-mannosamine 6-phosphate; N-Acetylmannosamine

## References
PMID 9278503, PMID 16738553, PMID 17979299, PMID 15157072, PMID 9864311

Protein: N-acetylmannosamine kinase (nanK, b3222, UniProt P45425); also called ManNAc kinase, N-acetyl-D-mannosamine kinase